Data on one enzyme class from the literature (BRENDA)
Reaction: 4-hydroxy-L-glutamate + 2-oxoglutarate = 4-hydroxy-2-oxoglutarate + L-glutamate

Natural substrates and products:
- 4-hydroxy-L-glutamate + oxo acid <=> 4-hydroxy-2-oxoglutarate + L-glutamate (metabolism of 4-hydroxy-L-glutamate in rat liver); Rattus norvegicus [Goldstone 1962, Kuratomi 1963]

Substrates and products:
- no activity with pyruvate, glyoxylate; Rattus norvegicus [Kuratomi 1963]
- pyruvate is a poor substrate; Rattus norvegicus [Goldstone 1962]
- substrate stereospecificity; Rattus norvegicus [Goldstone 1962]
- 4-hydroxy-L-glutamate + 2-oxoglutarate <=> 4-hydroxy-2-oxoglutarate + L-glutamate; Rattus norvegicus [Kuratomi 1963]
- 4-hydroxy-L-glutamate + 2-oxoglutarate <=> 4-hydroxy-2-oxoglutarate + L-glutamate (enzyme utilises erythro-L-4-hydroxyglutamate and threo-L-4-hydroxyglutamate to the same extent, but no D-isomers); Rattus norvegicus [Goldstone 1962]
- 4-hydroxy-L-glutamate + oxaloacetate <=> 4-hydroxy-2-oxoglutarate + L-aspartate; Rattus norvegicus [Goldstone 1962, Kuratomi 1963]
- L-erythro-4-hydroxyglutamate + 2-oxoglutarate -> D-4-hydroxy-2-oxoglutarate + L-glutamate; Rattus norvegicus [Goldstone 1962]

Cofactors:
- no cofactor requirement; Rattus norvegicus [Goldstone 1962]

Inhibitors (-):
- hydroxylamine (70% inhibition at 1 mM); Rattus norvegicus [Goldstone 1962]
- L-glutarate (63% inhibition at 0.5 mM); Rattus norvegicus [Goldstone 1962]
- Maleate (65% inhibition at 5 mM); Rattus norvegicus [Goldstone 1962]
- N-ethylmaleimide (50% inhibition at 5 mM); Rattus norvegicus [Goldstone 1962]
- p-chloromercuribenzoate (77% inhibition at 0.5 mM); Rattus norvegicus [Goldstone 1962]
- phenylhydrazine (84% inhibition at 1 mM); Rattus norvegicus [Goldstone 1962]

KM:
- 0.41 mM for 2-oxoglutarate (pH 8.1, 37°C); Rattus norvegicus [Goldstone 1962]
- 240 mM for L-erythro-4-hydroxyglutamate (pH 8.1, 37°C); Rattus norvegicus [Goldstone 1962]
- 33 mM for L-glutamate (pH 8.1, 37°C); Rattus norvegicus [Goldstone 1962]
- 5.7 mM for 4-hydroxy-L-glutamate (pH 8.0, 37°C); Rattus norvegicus [Kuratomi 1963]

Specific activity:
- 0.49 µmol/min/mg (partially purified enzyme); Rattus norvegicus [Goldstone 1962]

Localisation:
- cytosol; Rattus norvegicus [Goldstone 1962]

Source tissue:
- liver; Rattus norvegicus [Goldstone 1962, Kuratomi 1963]

pH optimum:
- 8; Rattus norvegicus [Kuratomi 1963]
- 8.2 (with erythro-L-hydroxyglutamic acid); Rattus norvegicus [Goldstone 1962]

pH range:
- 6.7-9.5 (pH 6.7: about 45% of activity maximum, pH 9.5: about 55% of activity maximum); Rattus norvegicus [Goldstone 1962]

Temperature optimum:
- 37 °C (assay at); Rattus norvegicus [Goldstone 1962, Kuratomi 1963]

Purification:
- 15fold; Rattus norvegicus [Kuratomi 1963]
- partial; Rattus norvegicus [Goldstone 1962, Kuratomi 1963]

Enzyme: EC 2.6.1.23: 4-hydroxyglutamate transaminase.
Class: Transferases > Transferring nitrogenous groups > Transaminases
Synonyms: 4-hydroxyglutamate aminotransferase, aminotransferase, 4-hydroxyglutamate, HGA, More
KEGG pathways: Arginine and proline metabolism
MetaCyc pathways: trans-4-hydroxy-L-proline degradation I
Protein:
- Rattus norvegicus [Goldstone 1962, Kuratomi 1963]
Names used:
- may be identical with EC 2.6.1.1 aspartate transaminase; Rattus norvegicus [Goldstone 1962]

References:
[Goldstone 1962] Goldstone, A.; Adams, E. Metabolism of gamma-hydroxyglutamic acid. I. Conversion to alpha-hydroxy-gamma-ketoglutarate by purified glutamic-aspartic transaminase of rat liver (1962), J. Biol. Chem., 237, 3476-3485.
[Kuratomi 1963] Kuratomi, K.; Fukunaga, K.; Kobayashi, Y. The metabolism of gamma hydroxyglutamate in rat liver. II. A transaminase concerned in gamma-hydroxyglutamate metabolism (1963), Biochim. Biophys. Acta, 78, 629-636.